Pathway figure: Transcriptome Analysis on the Inflammatory Cell Infiltration of Nonalcoholic Steatohepatitis in Bama Minipigs Induced by a Long-Term High-Fat, High-Sucrose Diet
Paper: Transcriptome Analysis on the Inflammatory Cell Infiltration of Nonalcoholic Steatohepatitis in Bama Minipigs Induced by a Long-Term High-Fat, High-Sucrose Diet. Jihan Xia, et al. PLoS One. 2014;9(11):e113724. PMC4240652, Figure 8
Automatic matches of the figure's words to Homo sapiens gene names (unchecked): CTLA4, LCK, CD48, CBL, CD3E, FYN, APC, LAT, VAV3, ITK, GRB2, PPP3CA, IL2, IL4, TNF, CDK4, BCL10, DAO, CD28

Caption: The genes in the red box represent differentially expressed genes between the HFHSD group and the control group in the RNA-seq analysis. All other genes had no obvious differences in this experiment.
